# Gonadotropin-releasing hormone receptor (gene GNRHR, UniProt P32236, BMDBP02778)

Organism: Bos taurus
Type: enzyme
General function: Involved in gonadotropin-releasing hormone receptor act
Specific function: Receptor for gonadotropin releasing hormone (GnRH) that mediates the action of GnRH to stimulate the secretion of the gonadotropic hormones luteinizing hormone (LH) and follicle-stimulating hormone (FSH). This receptor mediates its action by association with G-proteins that activate a phosphatidylinositol-calcium second messenger system.

## Pathways
GnRH Signaling Pathway (SMP0120925)

## Associated metabolites
Calcium